5alpha-pregnane-3,20-dione:NADP+ delta4-oxidoreductase
KEGG reaction R02208

Equation:
5alpha-Pregnane-3,20-dione + NADP+ <=> Progesterone + NADPH + H+

Compounds:
* NADPH (C00005, C21H30N7O17P3)
* NADP+ (C00006, C21H29N7O17P3)
* H+ (C00080, H)
* Progesterone (C00410, C21H30O2)
* 5alpha-Pregnane-3,20-dione (C03681, C21H32O2)

Substrate-product pairs:
* NADPH / NADP+ (RC00001)
* Progesterone / 5alpha-Pregnane-3,20-dione (RC00145)

Pathways:
* Steroid hormone biosynthesis (map00140)
* Metabolic pathways (map01100)

Enzymes:
* 1.3.1.31 2-enoate reductase (EC 1.3.1.22)

Orthologs:
* 3-oxo-5-alpha-steroid 4-dehydrogenase 1 (SRD5A1, K12343): human SRD5A1
* 3-oxo-5-alpha-steroid 4-dehydrogenase 2 (SRD5A2, K12344): human SRD5A2
* 3-oxo-5-alpha-steroid 4-dehydrogenase 3 / polyprenol reductase (SRD5A3, K12345): human SRD5A3; budding yeast DFG10; Arabidopsis AT1G72590, AT2G16530

Cross-references:
* RHEA: 21955
